Pyruvate fermentation to lactate in Mycoplasmoides gallisepticum (strain R(low / passage 15 / clone 2)) (Mycoplasma gallisepticum)

Class: Fermentation

Sub-pathway: (S)-lactate from pyruvate
Step 1 of 1: L-lactate dehydrogenase, gene ldh (MYCGA0730), UniProt O52354, EC 1.1.1.27
  (S)-lactate + NAD(+) = pyruvate + NADH + H(+) [RHEA:23444]
  Location: Cytoplasm
  Function: Catalyzes the conversion of lactate to pyruvate.
  Evidence for the pathway: by sequence model
